Pathway figure: CALD1 facilitates epithelial-mesenchymal transition progression in gastric cancer cells by modulating the PI3K-Akt pathway
Paper: CALD1 facilitates epithelial-mesenchymal transition progression in gastric cancer cells by modulating the PI3K-Akt pathway. Wen-Qian Ma, et al. World J Gastrointest Oncol. 2024 Mar 15;16(3). PMC10989365, F6
Text mining of the figure suggests these Homo sapiens genes: CALD1, PDK1, PTEN

Caption: Pathway diagram
